Caption: Summary of the role of CCN2 in palate developmental pathways in the WT environment and proposed effects in the CCN2 KO setting. In the absence of CCN2, some signaling pathways (e.g., TGF-β, EGF, and FGF) may be reduced, while other pathways (e.g., BMP and the canonical Wnt pathway) may be augmented. On the other hand, if the FGF pathway inhibitor SPRY2 is decreased, this could result in increased FGFR and EGFR signaling. In the absence of CCN2, the potential for dramatically altered expression of downstream target genes for each of these signaling pathways exists and warrants further exploration in the developing palatal shelves of CCN2 KO embryos.
Paper: Development of Normal and Cleft Palate: A Central Role for Connective Tissue Growth Factor (CTGF)/CCN2. Joseph T. Tarr, et al. J Dev Biol. 2018 Sep;6(3):18. PMC6162467, F5
Pathway figure: CCN2 in palate developmental pathways
